Pathway: Carbohydrate degradation
Organism: Aquifex aeolicus (strain VF5)

Class: Carbohydrate degradation

Member: Ribulose-phosphate 3-epimerase, gene rpe (aq_968), UniProt O67098, EC 5.1.3.1
  D-ribulose 5-phosphate = D-xylulose 5-phosphate [RHEA:13677]
  Cofactors: a divalent metal cation
  Evidence for the pathway: by sequence model
